Text mining of the figure suggests these Homo sapiens genes: TRIM25, SMAD2, PDK1, TRIM14, PTEN, GSK3B, SMAD4, TRIM27, TRIM47, TRIM44, MTOR
Text mining of the figure suggests these Mus musculus genes: Trim25, Smad2, Pdk1, Trim14, Pten, Gsk3b, Smad4, Trim27, Trim47, Trim44, Mtor, Myc

Caption: (A) Opposing modulatory effects of TRIM25 and TRIM47 on TGFβ-Smad signaling in the GI tract. TRIM25 induces the TGFβ signaling pathway as indicated from the increased phospho- Smad2 and Smad4 levels. Thereby, the activated Co-Smad/R-Smad complex transclocates into the nucleus and modulates transcription of target genes either in a positive (green symbol) or in a negative manner (red symbol). Whether in CRC TRIM25 may additionally promote the activation of R-Smad proteins by the TβRI through activation of Itch E3 ligase AIP4 through non-degradative ubiquitin modification remains questionable (question mark). In clear contrast, TRIM47 negatively interferes with TGFβ-Smad-signaling mainly by increasing ubiquitination and degradation of the Co-Smad protein Smad4. TRIMs with a stimulatory effect on the TGFβ-Smad signaling pathway are marked in green; TRIMs with an inhibitory effect are depicted in red. AIP4: Atrophin 1-interacting protein; CTGF: connective tissue growth factor; PAI: plasminogen activator inhibitor; R-Smads: receptor-Smads; TβR: TGFβ-receptor. (B) TRIM activation of PI3K/Akt signaling in CRC is executed by diverse mechanisms. TRIM59 promotes migration and invasion of CRC cells through direct activation of the PI3K/Akt pathway by an unknown mechanism, presumably through increasing tyrosine phosphorylation (pY) of the PI3k. TRIM14 enhances the PI3K-dependent phosphorylation of PIP2 to PIP3 indirectly through promoting the ubiqutination and subsequent proteasomal degradation of PTEN, an intrinsic antagonist of the PI3K. TRIM27 promotes proliferation and EMT of CRC cells mainly through increasing Akt phosphorylation. As a further consequence, phosphorylated Akt reduces β-catenin phosphorylation by GSK-3β resulting in an activation of EMT. Whether TRIM27 additionally facilitates ubiquitin-triggered degradation of PTEN is still questionable. TRIM44 activates the Akt/mTOR signaling pathway and its downstream target mTOR which, inter alia, results in the activation of the mitogenic p70 S6 kinase. TRIMs with a stimulatory effect on the PI3K/Akt signaling pathway are depicted in green. mTOR: mechanistic target of rapamycin; PIP2: phosphatidylinositol 4,5 bisphosphate (PIP2); PIP3: phosphatidylinositol 3,4,5 triphosphate; PDK1: phosphoinositide dependent protein kinase 1; PTEN: phosphatase and tensin homologue protein; RTK: receptor tyrosine kinase; p70S6K: p70 S6 kinase.
Paper: Multifaceted Roles of TRIM Proteins in Colorectal Carcinoma. Wolfgang Eberhardt, et al. Int J Mol Sci. 2020 Oct;21(20):7532. PMC7590211, F3
Pathway figure: Opposing modulatory effects of TRIM25 and TRIM47 on TGFBeta-Smad signaling in the GI tract
